Reaction: O2 + 1,1-Dichloro-2,2-bis(4-chlorophenyl)ethylene <-> 1,1-Dichloro-2-(dihydroxy-4'-chlorophenyl)-2-(4'-chlorophenyl)ethylene (SABIO-RK)
Pathways: DDT degradation; Degradation of aromatic compounds; Dioxin degradation; Microbial metabolism in diverse environments
KEGG Reaction: R05475